MNXR202909: reaction in the MetaNetX namespace

Reaction: H2O2 (MNXM732620) + a very-long-chain (2E)-enoyl-CoA (MNXM97288) = O2 (MNXM735438) + a very-long-chain 2,3-saturated fatty acyl-CoA (MNXM97287)
Not balanced or not checked.
Compounds:
- H2O2 (MNXM732620; chebi:16240), H2O2, charge 0, SMILES [H]OO[H]
- a very-long-chain (2E)-enoyl-CoA (MNXM97288; chebi:83728), C24H33N7O17P3S*, charge -4, SMILES [*]/C=C/C(=O)SCCNC(=O)CCNC(=O)[C@H](O)C(C)(C)COP(=O)([O-])OP(=O)([O-])OC[C@H]1O[C@@H](N2C=NC3=C2N=CN=C3N)[C@H](O)[C@@H]1OP(=O)([O-])[O-]
- O2 (MNXM735438; chebi:15379), O2, charge 0, SMILES O=O
- a very-long-chain 2,3-saturated fatty acyl-CoA (MNXM97287; chebi:83724), C24H35N7O17P3S*, charge -4, SMILES [*]CCC(=O)SCCNC(=O)CCNC(=O)[C@H](O)C(C)(C)COP(=O)([O-])OP(=O)([O-])OC[C@H]1O[C@@H](N2C=NC3=C2N=CN=C3N)[C@H](O)[C@@H]1OP(=O)([O-])[O-]

The same reaction in each source database:
- Rhea 78847: a very-long-chain 2,3-saturated fatty acyl-CoA + O2 = a very-long-chain (2E)-enoyl-CoA + H2O2
